MMP7
Class: enzyme
Family: M10: Matrix metallopeptidase
Genes: human MMP7; mouse Mmp7; rat Mmp7

Ligands:
- Approved drug: doxycycline (inhibitor, inhibition, non-selective; pKd 4.1; human; PMID 15665254)
- RS 39066 (inhibitor, inhibition; pIC50 9.6; human)
- SL422 (inhibitor, inhibition; pKi 9.1; human; PMID 11472217)
- ilomastat (inhibitor, inhibition, non-selective; pIC50 8.3; human; PMID 35687819)
- marimastat (inhibitor, inhibition, non-selective; pIC50 7.8; human; PMID 9364582)